Compound: Fortimicin KH
KEGG compound C17976

Properties:
* Formula: C15H32N4O5
* Exact mass: 348.2373
* Mol weight: 348.4384

Cross-references:
* PubChem: 96024196
* ChEBI: 81427
* NIKKAJI: J129.519E
